MNXR206464: reaction in the MetaNetX namespace

Reaction: 2 D-glucuronate + pitavastatin-lactone = pitavastatin-glucuronide
Mass and charge balanced.
Compounds:
- D-glucuronate (MNXM1105765; chebi:58720), C6H9O7, charge -1, SMILES O=C([O-])[C@H]1OC(O)[C@H](O)[C@@H](O)[C@@H]1O
- pitavastatin-lactone (MNXM1583021; vmhM:ptvstlac), C50H44CaF2N2O6, charge 2, SMILES O=C1CC(O)CC(/C=C/C2=C(C3=CC=C(F)C=C3)C3=CC=CC=C3N=C2C2CC2)O1.O=C1CC(O)CC(C=CC2=C(C3=CC=C(F)C=C3)C3=CC=CC=C3N=C2C2CC2)O1.[Ca+2]
- pitavastatin-glucuronide (MNXM1583020; vmhM:ptvstgluc), C62H62CaF2N2O20, charge 0, SMILES O=C(CC(O)CC(O)/C=C/C1=C(C2=CC=C(F)C=C2)C2=CC=CC=C2N=C1C1CC1)OC1OC(C(=O)[O-])C(O)C(O)C1O.O=C(CC(O)CC(O)/C=C/C1=C(C2=CC=C(F)C=C2)C2=CC=CC=C2N=C1C1CC1)OC1OC(C(=O)[O-])C(O)C(O)C1O.[Ca+2]

The same reaction in each source database:
- VMH PTVSTLAChc: pitavastatin-glucuronide => 2 D-glucuronate + pitavastatin-lactone
